Phospholipid metabolism in Limosilactobacillus fermentum (strain NBRC 3956 / LMG 18251) (Lactobacillus fermentum)

Class: Lipid metabolism

Member: Phosphate acyltransferase, gene plsX (LAF_1240), UniProt B2GD44, EC 2.3.1.274
  a fatty acyl-[ACP] + phosphate = an acyl phosphate + holo-[ACP] [RHEA:42292]
  Location: Cytoplasm
  Evidence for the pathway: by sequence model
